Possible Homo sapiens genes, matched automatically to the figure's text: PHGDH, DAO, RPL3, TRIP4, SLC7A10, GRIN1, GRIN2A, GRIN2B, GRIN2C, GRIN2D, GRIN3A, GRIN3B, GLUD1, GRID1

Caption: Synthesis, Degradation, and Transport of D-serine. This schematic summarizes the key pathways governing D-serine homeostasis in the brain: de novo synthesis via the serine shuttle and SR, degradation by DAAO, and cellular release/reuptake mediated by specific transporters (e.g., ASC-1, ASCT, system A transporters). These coordinated processes ensure spatiotemporally precise control of extracellular D-serine levels
Paper: D-serine: A Multitalented Neuromodulator in Brain Function, Systemic Homeostasis, and Disease. Jing Wang, et al. Cell Mol Neurobiol. 2026 Dec;46(NA). PMC12992856, F1
Pathway figure: Synthesis, Degradation, and Transport of D-serine
